Pathway figure: Antitumor mechanisms of iNKT cells
Paper: CAR-iNKT cells for cancer therapy: a comprehensive review of engineering, mechanisms, and clinical progress. Ying Yang, et al. Immunotherapy. 2026 May 25;18(5-6). PMC13271297, F1
Text mining of the figure suggests these Homo sapiens genes: TAM, CD1D, CD40, IFNG

Caption: The antitumor mechanisms of iNKT cells. a. Direct cytotoxicity: TCRs recognize lipid antigens presented by CD1d to activate iNKT cells, which then exert direct cytotoxic effects through exocytosis of cytotoxic granules or via FasL/FasLR pathways. b. Indirect cytotoxicity: DCs activate iNKT cells via CD1d-TCR interaction. Activated iNKT cells rapidly upregulate CD40L expression, binding to CD40 on DC surfaces while massively secreting IFN-γ. This feedback signal from iNKT cells promotes DC maturation. Mature DCs secrete large amounts of IL-12, which strongly stimulates iNKT cell proliferation and increased IFN-γ production. This elevated IFN-γ further activates DCs, creating a positive feedback loop. The IFN-γ and IL-12 produced by iNKT cells and DCs powerfully activate multiple cell types–including NK cells, CD8+ T cells, and M1 macrophages–to drive antitumor responses. c. Regulatory function: iNKT cells can kill or suppress the function of immunosuppressive cells such as TAMs, MDSCs, and Treg T cells, thereby remodeling the TME, and following interaction with B cells, iNKT cells enable B cells to exert immunoregulatory functions. Image created in BioRender
